Pathway: L-proline biosynthesis
Organism: Nitrosospira multiformis (strain ATCC 25196 / NCIMB 11849 / C 71)

Class: Amino-acid biosynthesis

Sub-pathway: L-glutamate 5-semialdehyde from L-glutamate
Step 1 of 2: Glutamate 5-kinase, gene proB (Nmul_A1843), UniProt Q2Y7Y3, EC 2.7.2.11
  L-glutamate + ATP = L-glutamyl 5-phosphate + ADP [RHEA:14877]
  Location: Cytoplasm
  Evidence for the pathway: by sequence model
Step 2 of 2: Gamma-glutamyl phosphate reductase, gene proA (Nmul_A0514), UniProt Q2YBP9, EC 1.2.1.41
  L-glutamate 5-semialdehyde + phosphate + NADP(+) = L-glutamyl 5-phosphate + NADPH + H(+) [RHEA:19541]
  Location: Cytoplasm
  Function: Catalyzes the NADPH-dependent reduction of L-glutamate 5-phosphate into L-glutamate 5-semialdehyde and phosphate. The product spontaneously undergoes cyclization to form 1-pyrroline-5-carboxylate.
  Evidence for the pathway: by sequence model
